L-arginine degradation V (arginine deiminase pathway) (MetaCyc pathway; reactions matched in BKMS-react)

- protein-arginine deiminase (EC 3.5.3.15) [Homo sapiens PADI1, PADI2, PADI3, PADI4; Mus musculus Padi1, Padi2, Padi3, Padi4]; arginine deiminase (EC 3.5.3.6): L-arginine + H2O = L-citrulline + NH3
   note: natural substrates
   ids: KEGG R00552; MetaCyc ARGININE-DEIMINASE-RXN; SABIO-RK 97; BRENDA BR22730,BS369889
Gene names in square brackets are Swiss-Prot proteins with that EC number.